Organism: Homo sapiens
Source: CollecTRI
Content: signed transcription factor to target gene interactions collected from curated and text-mined resources

Targets with no sign in the literature, counted as activated by default (2):
- HTR1A (5-hydroxytryptamine receptor 1A): ExTRI; PMID 22232550
- CRH (corticotropin releasing hormone): ExTRI; PMID 19450691

Transcription factor: POU6F1 (POU class 6 homeobox 1)
